4-Hydroxylamino-2,6-dinitrotoluene + NADH + H+ <=> 4-Amino-2,6-dinitrotoluene + NAD+ + H2O
KEGG reaction R08018

Equation:
4-Hydroxylamino-2,6-dinitrotoluene + NADH + H+ <=> 4-Amino-2,6-dinitrotoluene + NAD+ + H2O

Compounds:
H2O (C00001, H2O)
NAD+ (C00003, C21H28N7O14P2)
NADH (C00004, C21H29N7O14P2)
H+ (C00080, H)
4-Hydroxylamino-2,6-dinitrotoluene (C16392, C7H7N3O5)
4-Amino-2,6-dinitrotoluene (C16394, C7H7N3O4)

Substrate-product pairs:
NAD+ / NADH (RC00001)
4-Hydroxylamino-2,6-dinitrotoluene / 4-Amino-2,6-dinitrotoluene (RC01760)

Pathways:
Nitrotoluene degradation (map00633)
Microbial metabolism in diverse environments (map01120)

Enzymes:
(EC 1.7.1.-)

Comment:
nitroreductase
